Text mining of the figure suggests these Homo sapiens genes: HSPB1, HMGB1, ULK1
Text mining of the figure suggests these Mus musculus genes: Hspb1, Hmgb1, Ulk1

Caption: (A) The dual roles of autophagy in cancer. The main process of autophagy includes formation and maturation of the phagophore, autophagosome, and autolysosome, which lead to the degradation and recycling of the sequestered contents. During tumor development and in cancer therapy, autophagy promotes both tumor suppression and tumor survival. (B) Multiple roles of HMGB1 in autophagy. Nuclear HMGB1 modulates the expression of heat shock protein β-1 (HSPB1). Loss of either HMGB1 or HSPB1 results in a phenotypically similar deficiency in mitophagy and autophagy. This pathway requires phosphorylation of HSPB1 (both Ser15 and Ser86) to modulate actin polymerization and reorganization. Cytoplasmic HMGB1 is a novel Beclin 1-binding protein active in autophagy. HMGB1 C23 and C45 is required for HMGB1 binding to Beclin 1. p53 and unc-51-like kinase 1 (ULK1) have opposing roles in regulation of the HMGB1- Beclin 1 complex formation in cancer cells. The ULK1 kinase is an essential component of the core autophagy machinery. Extracellular HMGB1 induces autophagy by receptor for advanced glycation end products (RAGE), and this role is dependent on HMGB1’s redox state.
Paper: HMGB1 in Cancer: Good, Bad, or Both?. Rui Kang, et al. Clin Cancer Res. ;19(15):4046-4057. PMC3732559, F5
Pathway figure: HMGB1 in Cancer: Good, Bad, or Both?
